# TLR2
Type: protein
Organism: Homo sapiens
Identifier: O60603
Protein name: Toll-like receptor 2

Curated causal relations that act on it:
- S (Spike glycoprotein, Severe acute respiratory syndrome-related coronavirus) up-regulates the activity of TLR2 by binding.
  Evidence (PMID 19185596; Homo sapiens, peripheral blood mononuclear cell): S protein is a ligand for human TLR2. S protein utilizes toll-like receptor 2(TLR 2) to increase IL-8 production.Our results show that SARS S protein in a soluble form increased IL-8 production through hTLR2 ligand interaction.
- muramyl dipeptide (small molecule) up-regulates the activity of TLR2 by binding.
  Evidence (PMID 38510686; Homo sapiens, colonic epithelial cell): The bacterial cell wall MDP (PGN) is a well-established Toll-like receptor 2 (TLR2) ligand, as demonstrated by the fact that TLR2-deficient mice display defective proinflammatory cytokine responses against PGN.
- BGLF5 (Shutoff alkaline exonuclease, Human herpesvirus 4 strain B95-8) represses the expression of TLR2 by post transcriptional regulation.
  Evidence (PMID 26428381; Homo sapiens, HEK-293T cell): The RNA degradation induced by EBV BGLF5 can affect immunologically relevant proteins, including TLR2. Alkaline exonuclease involved in host shutoff, downregulates TLR2.